EC 4.2.1.141: 2-dehydro-3-deoxy-D-arabinonate dehydratase

Reaction catalysed:
- 2-dehydro-3-deoxy-D-arabinonate = 2,5-dioxopentanoate + H2O
Comments:
- The enzyme participates in pentose oxidation pathways that convert pentose sugars to the tricarboxylic acid cycle intermediate 2-oxoglutarate.
Class: Lyases (EC 4.-.-.-) > Carbon-oxygen lyases (EC 4.2.-.-) > Hydro-lyases (EC 4.2.1.-)
Rhea reactions: 2-dehydro-3-deoxy-D-arabinonate = 2,5-dioxopentanoate + H2O (RHEA:35807)
Cofactors recorded on its proteins: Mg(2+) (1), Ca(2+) (1)
Pathways recorded on its proteins:
- Carbohydrate metabolism; D-xylose degradation (1)

Swiss-Prot proteins (2 in 2 organisms):
- Haloferax volcanii (strain ATCC 29605 / DSM 3757 / JCM 8879 / NBRC 14742 / NCIMB 2012 / VKM B-1768 / DS2) (Halobacterium volcanii): xacE (D4GP28)
- Saccharolobus solfataricus (strain ATCC 35092 / DSM 1617 / JCM 11322 / P2) (Sulfolobus solfataricus): kdaD (Q97UA0)
